6-phosphofructokinase, M3L heterotetramer
Organism: Mus musculus
Complex Portal accession: CPX-2057
Also called: PFK-M3L; 6-phosphofructokinase; phosphofructokinase; phosphohexokinase; 6PF-1-K; Pfk-1; PFK
Assembly: Heterotetramer

Catalyzes the phosphorylation of fructose 6-phosphate to fructose 1,6-bisphosphate in the presence of MgATP, the first irreversible step for glycolysis. Present in the erythrocyte.

Gene Ontology: 6-phosphofructokinase complex (GO:0005945); 6-phosphofructokinase activity (GO:0003872); glycolysis (GO:0006096)

Components:
1. Pfkl (ATP-dependent 6-phosphofructokinase, liver type, UniProt P12382), 1 copy
2. Pfkm (ATP-dependent 6-phosphofructokinase, muscle type, UniProt P47857), 3 copies

EC: 2.7.1.11
Evidence: biological system reconstruction evidence based on orthology evidence used in manual assertion (ECO:0005544)
References: PMID 11949936